MNXR165921: reaction in the MetaNetX namespace

Reaction: N(6)-glutaryl-L-lysyl-[protein] (MNXM1090376) + CoA (MNXM727276) = L-lysyl-[protein] (MNXM1091310) + glutaryl-CoA (MNXM1104451)
Not balanced or not checked.

The same reaction in each source database:
- Rhea 18009: glutaryl-CoA + L-lysyl-[protein] = N(6)-glutaryl-L-lysyl-[protein] + CoA + H(+)
